Organism: Homo sapiens

Regulation collected from pathway and interaction resources:
1. hsa-miR-204-5p targets the mRNA of [this gene product] [miRTarBase; PMID 21282569]
2. hsa-miR-211 targets the mRNA of [this gene product] [miRTarBase; PMID 24039954]
3. Binding partners, no direction known: AP1G1 [HINT, HPRD, IntAct, SPIKE; PMID 26496610, 33961781, 9733768, 25416956, 29892012, 16189514]; AP1G2 [HINT, HPRD, SPIKE; PMID 26496610, 33961781, 9733768, 16713569]; AP2B1 [HINT, InnateDB; PMID 26496610, 33961781, 25416956]

Intercellular roles and location: intracellular

Target: AP1S2
Identifier: P56377
Protein name: AP-1 complex subunit sigma-2